Protein: TSPYL5 (TSPY like 5)
Organism: Homo sapiens
Source: PhosphoSitePlus regulatory sites
UniProt: Q86VY4

Modified sites with a known effect (1):
- T120 phosphorylation: SERLAADtVFVGTAG | function: sumoylation; protein stabilization; ubiquitination; intracellular localization | process: carcinogenesis, induced; cell growth, induced; transcription, altered; signaling pathway regulation | note: inhibits ubiquitination, rgulates AKT/TSPYL5/PTEN cyclic signaling | PMID 34163000
